Analysis of Ensifer aridi Mutants Affecting Regulation of Methionine, Trehalose, and Inositol Metabolisms Suggests a Role in Stress Adaptation and Symbiosis Development
Analysis of Ensifer aridi Mutants Affecting Regulation of Methionine, Trehalose, and Inositol Metabolisms Suggests a Role in Stress Adaptation and Symbiosis Development. Meryem Belfquih, et al. Microorganisms. 2022 Feb;10(2):298. PMC8877191, F8

Catabolism of inositol. Ensifer aridi-predicted encoding genes (PEGs) involved in the transport and catabolism of inositol are shown in the metabolic pathway. The presence of putative IolR, ThuR, and RpoE2 binding sites upstream of genes (shown on the right boxes) are indicated, respectively, by “$”, “#”, and “σ” on the left of genes when identified and the position of conserved residues are bolded and colored accordingly in boxes. The salt response refers to fold change previously found by RNAseq []. Positive fold changes indicating upregulation (green) in salt containing medium are bolded when ≥ 2.
